9 reactions in ModelSEED biochemistry, ordered through shared intermediates.

1. rxn00604 | D-glucose-6-phosphate:NADP+ 1-oxidoreductase | NADP + D-glucose-6-phosphate <=> NADPH + H+ + 6-phospho-D-glucono-1-5-lactone | EC 1.1.1.363, 1.1.1.49; dG'0 -1.0 +/- 1.1 kcal/mol (openTECR)
2. rxn01476 | 6-Phospho-D-glucono-1,5-lactone lactonohydrolase | H2O + 6-phospho-D-glucono-1-5-lactone => H+ + 6-Phospho-D-gluconate | EC 3.1.1.31; dG'0 -5.3 +/- 0.4 kcal/mol (eQuilibrator)
3. rxn11040 | RXN-3341.c | NAD + 6-Phospho-D-gluconate <=> NADH + CO2 + D-Ribulose5-phosphate | EC 1.1.1.343, 1.1.1.44
4. rxn03643 | D-arabino-hex-3-ulose-6-phosphate formaldehyde-lyase (D-ribulose-5-phosphate-forming) | Formaldehyde + D-Ribulose5-phosphate <=> D-arabino-6-Phospho-hex-3-ulose | EC 4.1.2.43; dG'0 -6.1 +/- 0.0 kcal/mol (openTECR)
5. rxn16622 | D-arabino-hex-3-ulose-6-phosphate isomerase | D-arabino-6-Phospho-hex-3-ulose <=> beta-D-Fructose 6-phosphate | EC 5.3.1.27; dG'0 -3.2 +/- 0.0 kcal/mol (openTECR)
6. rxn20522 | glucose-6-phosphate isomerase | beta-D-Glucose 6-phosphate <=> beta-D-Fructose 6-phosphate | EC 5.3.1.9; dG'0 0.7 +/- 0.3 kcal/mol (openTECR)
7. rxn33838 | Glucose 6 Phosphate Isomerase | D-glucose-6-phosphate <=> beta-D-Fructose 6-phosphate | EC 5.3.1.9; dG'0 0.7 +/- 0.3 kcal/mol (openTECR)
8. rxn01975 | beta-D-Glucose-6-phosphate:NADP+ 1-oxoreductase | NADP + beta-D-Glucose 6-phosphate <=> NADPH + H+ + 6-phospho-D-glucono-1-5-lactone | EC 1.1.1.49; dG'0 -1.0 +/- 1.1 kcal/mol (openTECR)
9. rxn02380 | beta-D-Glucose 6-phosphate ketol-isomerase | beta-D-Glucose 6-phosphate <=> D-fructose-6-phosphate | EC 5.3.1.9; dG'0 0.7 +/- 0.3 kcal/mol (openTECR)

The MetaCyc pathway above is formaldehyde oxidation I.
Classes: Formaldehyde Oxidation; C1 Compound Utilization and Assimilation; Generation of Precursor Metabolite and Energy; Degradation/Utilization/Assimilation
Contains: D-sorbitol biosynthesis I; pentose phosphate pathway (oxidative branch) II